A KEGG ortholog group

Functional classification
KEGG Orthology (KO) > Not Included in Pathway or Brite > Unclassified: metabolism > Energy metabolism

This ortholog is energy-converting hydrogenase A subunit N.
KEGG ortholog K14105
Symbol: ehaN

Cross-references
COG: COG3260

References
Thauer RK et al. Methanogenic archaea: ecologically relevant differences in energy conservation. Nat Rev Microbiol 6:579-91 (2008) doi:10.1038/nrmicro1931
Tersteegen A and Hedderich R. Methanobacterium thermoautotrophicum encodes two multisubunit membrane-bound [NiFe] hydrogenases. Transcription of the operons and sequence analysis of the deduced proteins. Eur J Biochem 264:930-43 (1999) doi:10.1046/j.1432-1327.1999.00692.x
Anderson I et al. Genomic characterization of methanomicrobiales reveals three classes of methanogens. PLoS One 4:e5797 (2009) doi:10.1371/journal.pone.0005797
